Causal activity model. Organism: Danio rerio.

1. transcription corepressor activity, enabled by eaf1 [PMID 28887217]
   directly negatively regulates (-) step 2 (tp53 DNA-binding transcription factor activity, RNA polymerase II-specific) [PMID 28887217]
2. DNA-binding transcription factor activity, RNA polymerase II-specific, enabled by tp53 [GO_REF:0000033]
   is causally upstream of or within, positive effect (+) step 4 (transforming growth factor beta receptor signaling pathway) [PMID 28887217]; step 3 (transforming growth factor beta receptor signaling pathway) [PMID 28887217]
3. transforming growth factor beta receptor signaling pathway
   part of: mesodermal cell fate specification [PMID 28887217]
4. transforming growth factor beta receptor signaling pathway
   part of: endodermal cell fate specification [PMID 28887217]
5. transcription corepressor activity, enabled by eaf1 [PMID 28887217]
   directly negatively regulates (-) step 6 (transcription regulator complex DNA-binding transcription factor activity, RNA polymerase II-specific) [PMID 28887217]
6. DNA-binding transcription factor activity, RNA polymerase II-specific, enabled by transcription regulator complex (made of foxh1, smad2, smad3a, smad4a) [PMID 28887217]
   part of: transforming growth factor beta receptor signaling pathway (part of mesodermal cell fate specification) [PMID 28887217]; transforming growth factor beta receptor signaling pathway (part of endodermal cell fate specification) [PMID 28887217]
7. transcription corepressor activity, enabled by eaf2 [PMID 28887217]
   directly negatively regulates (-) step 8 (transcription regulator complex DNA-binding transcription factor activity, RNA polymerase II-specific) [PMID 28887217]
8. DNA-binding transcription factor activity, RNA polymerase II-specific, enabled by transcription regulator complex (made of foxh1, smad2, smad3a, smad4a) [PMID 28887217]
   part of: transforming growth factor beta receptor signaling pathway (part of endodermal cell fate specification) [PMID 28887217]; transforming growth factor beta receptor signaling pathway (part of mesodermal cell fate specification) [PMID 28887217]
9. transcription corepressor activity, enabled by eaf2 [PMID 28887217]
   directly negatively regulates (-) step 10 (tp53 DNA-binding transcription factor activity, RNA polymerase II-specific) [PMID 28887217]
10. DNA-binding transcription factor activity, RNA polymerase II-specific, enabled by tp53 [GO_REF:0000033]
   is causally upstream of or within, positive effect (+) step 12 (transforming growth factor beta receptor signaling pathway) [PMID 28887217]; step 11 (transforming growth factor beta receptor signaling pathway) [PMID 28887217]
11. transforming growth factor beta receptor signaling pathway
   part of: endodermal cell fate specification [PMID 28887217]
12. transforming growth factor beta receptor signaling pathway
   part of: mesodermal cell fate specification [PMID 28887217]

Gene products: eaf1, eaf2, foxh1, smad2, smad3a, smad4a, tp53

Model: ZDB-PUB-170910-4